bmp2b (ZFIN:ZDB-GENE-980526-474)
Organism: Danio rerio
Type: Gene Ontology causal activity model

Annotated activities:
- bmp2b has identical protein binding; input bmp2b [PMID 19377468]
- bmp2b acts causally upstream of or within cell migration involved in gastrulation [PMID 16216234]
- bmp2b acts causally upstream of or within BMP signaling pathway [PMID 19377468]
- bmp2b acts causally upstream of or within protein-containing complex assembly [PMID 19377468]
- bmp2b acts causally upstream of or within notochord development [PMID 16216234]
- bmp2b acts causally upstream of or within locus ceruleus development [PMID 10595509]
- bmp2b acts causally upstream of or within positive regulation of BMP signaling pathway [PMID 26341094]
- bmp2b acts causally upstream of or within semicircular canal morphogenesis [PMID 19190757]
- bmp2b acts causally upstream of or within embryonic viscerocranium morphogenesis [PMID 27130837]
- bmp2b acts causally upstream of or within hypoblast development [PMID 9076679]
- bmp2b acts causally upstream of or within dorsal/ventral pattern formation [PMID 9076679]
- bmp2b acts causally upstream of or within dorsal/ventral axis specification [PMID 24204286]
- bmp2b acts causally upstream of or within negative regulation of endodermal cell fate specification [PMID 16672336]
- bmp2b acts causally upstream of or within determination of left/right symmetry [PMID 17395172]
- bmp2b acts causally upstream of or within determination of ventral identity [PMID 11477698]
- bmp2b acts causally upstream of or within pancreas field specification [PMID 24530296]
- bmp2b acts causally upstream of or within cell-cell signaling (part of cell fate commitment) [PMID 9409664]
- bmp2b acts causally upstream of or within dorsal convergence [PMID 17331724]
- bmp2b acts causally upstream of or within liver development [PMID 17507405]
- bmp2b acts causally upstream of or within semicircular canal formation [PMID 21129728]
- bmp2b acts causally upstream of or within mesodermal cell fate commitment [PMID 16216234]
- bmp2b acts causally upstream of or within ventricular cardiac muscle cell development [PMID 17367767]
- bmp2b acts causally upstream of or within neurogenesis [PMID 10529416]
- bmp2b has protein heterodimerization activity [PMID 19377468]